Organism: Lactobacillus salivarius subsp. salivarius UCC118
Source: RegPrecise 3
Regulator type: RNA regulatory element
Size: 1 genes in 1 operons
Method: comparative genomics reconstruction; positions are relative to the first gene's start codon

Regulated operons:
- valS. Element: CATATAAGCAATGAA... at -263 (score 106). Genes: valS (LSL_1072): Valyl-tRNA synthetase (EC 6.1.1.9).

Regulon: T-box(Val) regulon
Biological process: Amino acid metabolism
Effector: Val-tRNA
Regulator family: RF00230
Regulog: T-box(Val) - Lactobacillaceae
